D-Cysteate + H2O <=> Pyruvate + HSO3- + Ammonia
KEGG reaction R13759

## Equation
D-Cysteate + H2O <=> Pyruvate + HSO3- + Ammonia

## Pathways
- Cysteine and methionine metabolism (map00270)
- Metabolic pathways (map01100)

## Orthologs
- L-cysteate sulfo-lyase (cuyA, K17950)

## References
- Burchill L et al. Bridging a Gap in Marine Sulfur Cycling: Discovery of a d-Cysteinolic Acid Degradation Pathway. J Am Chem Soc 147:47934-47941 (2025) PMID:41404639
